Regulator: STK3/4
Type: protein family
Organism: Homo sapiens
Identifier: SIGNOR-PF41
Members: STK4, STK3

Targets:
- STK3/4 (protein family) up-regulates LATS1 by phosphorylation. PMID 15688006
- STK3/4 (protein family) up-regulates LATS2 by phosphorylation. PMID 21808241
- STK3/4 (protein family) up-regulates MOB1A by phosphorylation. PMID 18362890
- STK3/4 (protein family) up-regulates MOB1B by phosphorylation. PMID 21808241
- STK3/4 (protein family) up-regulates the activity of Mob1 (protein family) by phosphorylation. PMID 23431053
- STK3/4 (protein family) up-regulates the activity of SAV1 by phosphorylation. PMID 21084559
- STK3/4 (protein family) down-regulates ABL1 by phosphorylation. PMID 18794806
- STK3/4 (protein family) down-regulates the activity of MAP1LC3B by phosphorylation at Thr50. PMID 31857374